DKK3: pathway-derived functional interactions
Reactome functional interaction network. Organism: Homo sapiens.

- DKK3 is acted on by [expression control] EGR1, HEY1, IRF1, SPI1.